Organism: Homo sapiens
Source: CancerGeneCensus, chr band

Members (7):
ARHGEF12, BCL9L, CBL, DDX6, FOXR1, KMT2A, PAFAH1B2

Category: 11q23.3